Regulation of the PIS1-encoded Phosphatidylinositol Synthase in Saccharomyces cerevisiae by Zinc
Regulation of the PIS1-encoded Phosphatidylinositol Synthase in Saccharomyces cerevisiae by Zinc. Seung-Hee Han, et al. J Biol Chem. ;280(32):29017-29024. PMC1201514, F1

The pathways shown for the synthesis of PI and PC (CDP-diacylglycerol pathway) include the relevant steps discussed throughout this paper. The genes encoding enzymes responsible for the reactions in the pathways are indicated in the figure. A more detailed description of phospholipid synthesis that includes the Kennedy pathway for PC synthesis can be found in Refs and . PA, phosphatidate; CDP-DAG, CDP-diacylglycerol; GPI, glycosyl phosphatidylinositol.

Candidate Homo sapiens genes, from OCR of the figure and alias matching: GPI, CDS1, PSD2
